Hepatotoxins
KEGG compound C21758

[Reactions]
- Acetylhydrazine + NADPH + H+ + Oxygen <=> Hepatotoxins + NADP+ + H2O (R11904, EC 1.14.14.-)
- Hepatotoxins + Glutathione <=> R-S-Glutathione (R11905, EC 2.5.1.18)

[Pathways]
- Drug metabolism - other enzymes (map00983)

[Comment]
- Generic compound

[Cross-references]
- PubChem: 354264352
